Xylenes
Rattus norvegicus, Comparative Toxicogenomics Database, MeSH D014992

Xylenes results in decreased expression of mRNA:
- Akr1c14, Ccnd1, Cyp11a1, Cyp17a1, Hsd11b1, Hsd17b3, Hsd3b1, Lhcgr, Scarb1, Srd5a1, Star (PMID 33662507)

Xylenes results in decreased expression of protein:
- Cyp11a1, Cyp17a1, Hsd11b1, Hsd3b1, Lhcgr, Scarb1, Sirt1, Sod2, Star (PMID 33662507)

Xylenes results in decreased phosphorylation of protein:
- Akt1, Gsk3b, Mapk1, Mapk3 (PMID 33662507)

Xylenes results in increased expression of protein:
- Il1a, Tnf (PMID 16087301)
- Tac1 (PMID 17574719)

Xylenes results in increased activity of protein:
- Por (PMID 3080823)

Interactions in context:
- [Dichlorvos co-treated with cyfluthrin co-treated with Xylenes co-treated with Kerosene] affects the expression of IFNG protein (PMID 12838427)
- [Dichlorvos co-treated with cyfluthrin co-treated with Xylenes co-treated with Kerosene] results in increased expression of SCGB1A1 protein (PMID 12838427)
- SR 140333 inhibits the reaction [Xylenes results in increased expression of TAC1 protein] (PMID 17574719)

Effects on cell and tissue processes:
- Xylenes results in increased granulocyte migration, in Epidermis (PMID 16087301)
- Xylenes results in decreased Leydig cell differentiation, in Leydig Cells (PMID 33662507)
- Vitamin E inhibits the reaction [[Xylenes affects reactive oxygen species metabolic process] which results in increased abundance of Reactive Oxygen Species], in Leydig Cells (PMID 33662507)
- Xylenes affects reactive oxygen species metabolic process, in Leydig Cells (PMID 33662507)
- [Xylenes affects reactive oxygen species metabolic process] which results in increased abundance of Reactive Oxygen Species, in Leydig Cells (PMID 33662507)
- Xylenes affects regulation of cell size, in Leydig Cells (PMID 33662507)
- Xylenes affects testosterone biosynthetic process, in Serum (PMID 33662507)
- [Xylenes affects testosterone biosynthetic process] which results in decreased abundance of Testosterone, in Serum (PMID 33662507)
- Vitamin E inhibits the reaction [Xylenes results in decreased testosterone secretion], in Leydig Cells (PMID 33662507)
- Xylenes results in decreased testosterone secretion, in Leydig Cells (PMID 33662507)
